carbosulfan
Oreochromis niloticus, Comparative Toxicogenomics Database, MeSH C035038

Carbosulfan results in decreased activity of protein:
- ACHE (PMID 16402316)
